isopropyl 4,4'-dibromobenzilate
Homo sapiens, Comparative Toxicogenomics Database, MeSH C038267

Isopropyl 4,4'-dibromobenzilate results in increased activity of protein:
- ESR1, ESR2 (PMID 15064155)
- NR1I3 (PMID 28927721)

Interactions in context:
- Dihydrotestosterone inhibits the reaction [isopropyl 4,4'-dibromobenzilate results in increased activity of AR protein] (PMID 15064155)
- isopropyl 4,4'-dibromobenzilate inhibits the reaction [Dihydrotestosterone results in increased expression of AR mRNA] (PMID 21310686)
- isopropyl 4,4'-dibromobenzilate binds to and results in increased activity of NR1I2 protein (PMID 21115097)
